Toll-like receptor signalling network (Oda and Kitano) (part 1 of 4)
published molecular map. Organism: Homo sapiens.

Interactions:
- Bacteria gene [cytoplasm] => Lipoprotein [cytoplasm]
- Bacteria gene [cytoplasm] => Lipopeptides [cytoplasm]
- Bacteria gene [cytoplasm] => Triacetylated lipoproteins [cytoplasm]
- Bacteria gene [cytoplasm] => Flagellin [cytoplasm]
- Bacteria gene [cytoplasm] => Unmethylated CpG DNA [cytoplasm]
- Lipoprotein [cytoplasm] + HSP70 [cytoplasm] + Mannuronic acid polymer [cytoplasm] + Atypical lipopolysaccharide [cytoplasm] + LPS [cytoplasm] + Porins [cytoplasm] + Outer membrane protein A [cytoplasm] + Glycolipids [cytoplasm] + CsgA [cytoplasm] + Lipopeptides [cytoplasm] + Lipoarabinomannan [cytoplasm] + Phenol-soluble modulin [cytoplasm] + Peptidoglycan [cytoplasm] + Lipoteichoic acid [cytoplasm] + Glycoinositol- phospholipids [cytoplasm] + Zymosan [cytoplasm] => TLR2 ligand [cytoplasm] (Notes by CellDesigner; PMID 10426996, 10549626, 10364168, 10490993, 11123271, 11994509, 11285258, 11823477, 11276206, 11179315, 10548109, 11836257, 11842086, 16164566, 11101872, 8975896, 15585605, 12807870, 15034087)
- TLR2 + TLR2 ligand [cytoplasm] => Complex (TLR2/TLR2 ligand) (2xTLR2 {active}:TLR2 ligand) (association; catalysed by CD14; Notes by CellDesigner; PMID 15241424, 11502220)
- sCD14 [cytoplasm] + sTLR2 + TLR2 ligand [cytoplasm] => Complex (TLR2 ligand/sTLR2/ sCD14) (TLR2 ligand:sTLR2:sCD14) (association; Notes by CellDesigner; PMID 11986301, 15928677)
- TIRAP + TIR domain => Complex (TIRAP/TIR domain) (TIRAP:TIR domain) (association; catalysed by Complex (TLR2/TLR2 ligand) (2xTLR2 {active}:TLR2 ligand), Complex (TLR4 ligand/TLR4/ MD-2) (TLR4 ligand:2xTLR4 {active}:2xMD-2), Complex (TLR1/TLR2/ TLR1/2 ligand) (TLR1:TLR2:TLR1/2 ligand) {active}, Complex (TLR6/TLR2/ TLR2/6 ligand) (TLR6:TLR2:TLR2/6 ligand) {active}; Notes by CellDesigner; PMID 12447442, 12447441)
- Complex (Rac1/GDP) (Rac1:GDP) + GTP => Complex (Rac1/GTP) (Rac1:GTP) {active} + GDP (possibly catalysed by Complex (TLR2/TLR2 ligand) (2xTLR2 {active}:TLR2 ligand), Complex (GTP/Ras) (GTP:Ras) {active}; catalysed by Vav1 {phosphorylated at Y174, active}; inhibited by RhoGDI; Notes by CellDesigner; PMID 11101877, 8990121, 7565796, 10816416)
- Complex (Cdc42/GDP) (Cdc42:GDP) + GTP => Complex (Cdc42/GTP) (Cdc42:GTP) {active} + GDP (possibly catalysed by Complex (TLR2/TLR2 ligand) (2xTLR2 {active}:TLR2 ligand); catalysed by Vav1 {phosphorylated at Y174, active}; Notes by CellDesigner; PMID 11101877, 1565462, 10816416)
- Complex (TLR2/TLR2 ligand) (2xTLR2 {active}:TLR2 ligand) => Complex (TLR2/TLR2 ligand) (2xTLR2 {phosphorylated at Y616, phosphorylated at Y761, active}:TLR2 ligand) (uncertain step; Notes by CellDesigner; PMID 11101877)
- Complex (RhoA/GDP) (RhoA:GDP) + GTP => Complex (RhoA/GTP) (RhoA:GTP) {active} + GDP (possibly catalysed by Complex (TLR2/TLR2 ligand) (2xTLR2 {active}:TLR2 ligand), Complex (TLR4 ligand/TLR4/ MD-2) (TLR4 ligand:2xTLR4 {active}:2xMD-2), Complex (GTP/Ras) (GTP:Ras) {active}, IL-1; inhibited by RhoGDI; Notes by CellDesigner; PMID 10359565, 15210811, 12244193, 7565796, 10816416)
- RIP2 + TRIP6 + TRAF2 => Complex (RIP2/TRIP6/ TRAF2) (RIP2:TRIP6:TRAF2) (association; catalysed by NOD1 {active}, Complex (TLR2/TLR2 ligand) (2xTLR2 {active}:TLR2 ligand); Notes by CellDesigner; PMID 15657077)
- NUR77 => NUR77 (uncertain step; possibly catalysed by Complex (TLR2/TLR2 ligand) (2xTLR2 {active}:TLR2 ligand), Complex (TLR4 ligand/TLR4/ MD-2) (TLR4 ligand:2xTLR4 {active}:2xMD-2); Notes by CellDesigner; PMID 12782711)
- Complex (Rac1/GTP) (Rac1:GTP) {active} => Complex (Rac1*/GTP) (Rac1:GTP) {active} (catalysed by Complex (TLR2/TLR2 ligand) (2xTLR2 {active}:TLR2 ligand), Complex (IL-1RI ligand/IL-1RI/ IL-1RAcP) (IL-1RI ligand:IL-1RI:IL-1RAcP) {active}; Notes by CellDesigner; PMID 10359565)
- 2xMyD88 + Complex (TIRAP/TIR domain) (TIRAP:TIR domain) => Complex (TIR domain/TIRAP/ MyD88) (TIR domain:TIRAP:2xMyD88) (association; Notes by CellDesigner; PMID 12447441, 12447442)
- FADD + pro-caspase8 => Complex (FADD/pro-caspase8) (FADD:pro-caspase8) (association; catalysed by Complex (TIR domain/TIRAP/ MyD88) (TIR domain:TIRAP:2xMyD88), Complex (TIR domain/MyD88) (TIR domain:2xMyD88); Notes by CellDesigner; PMID 10426996, 10880445, 12083783, 9685365, 11971008)
- Complex (TIR domain/TIRAP/ MyD88) (TIR domain:TIRAP:2xMyD88) + IRAK4 => Complex (TIR domain/TIRAP/ MyD88/IRAK4) (TIR domain:TIRAP:2xMyD88:IRAK4 {active}) (association; Notes by CellDesigner; PMID 11960013)
- Complex (FADD/pro-caspase8) (FADD:pro-caspase8) => caspase8 {active} + FADD (dissociation; catalysed by Complex (FADD/pro-caspase8) (FADD:pro-caspase8); Notes by CellDesigner; PMID 9659928, 9446604)
- caspase8 {active} catalyses apoptosis
- Complex (TIR domain/TIRAP/ MyD88/IRAK4) (TIR domain:TIRAP:2xMyD88:IRAK4 {active}) + Complex (TOLLIP/IRAK1) (TOLLIP:IRAK1) => Complex (TIR domain/TIRAP/ MyD88/IRAK4/ IRAK1/TOLLIP) (TIR domain:TIRAP:2xMyD88:IRAK4 {active}:IRAK1:TOLLIP) (association; Notes by CellDesigner; PMID 11751856, 9430229)
- IRAK2 + Complex (TIR domain/TIRAP/ MyD88/IRAK4) (TIR domain:TIRAP:2xMyD88:IRAK4 {active}) => Complex (TIR domain/TIRAP/ MyD88/IRAK4/ IRAK2) (TIR domain:TIRAP:2xMyD88:IRAK4 {active}:IRAK2) (association; Notes by CellDesigner; PMID 11544529)
- Complex (TIR domain/TIRAP/ MyD88/IRAK4) (TIR domain:TIRAP:2xMyD88:IRAK4 {active}) + Complex (IRAK1c/TOLLIP) (IRAK1c:TOLLIP) => Complex (TIR domain/TOLLIP/ IRAK1c/IRAK4/ MyD88/TIRAP) (TIR domain:TOLLIP:IRAK1c:IRAK4 {active}:2xMyD88:TIRAP) (association; Notes by CellDesigner; PMID 16024789)
- Complex (TIR domain/TIRAP/ MyD88/IRAK4/ IRAK1/TOLLIP) (TIR domain:TIRAP:2xMyD88:IRAK4 {active}:IRAK1:TOLLIP) => Complex (TIR domain/TIRAP/ MyD88/IRAK4/ IRAK1/TOLLIP) (TIR domain:TIRAP:2xMyD88:IRAK4 {active}:IRAK1 {phosphorylated at T209}:TOLLIP) (catalysed by Complex (TIR domain/TIRAP/ MyD88/IRAK4/ IRAK1/TOLLIP) (TIR domain:TIRAP:2xMyD88:IRAK4 {active}:IRAK1:TOLLIP); inhibited by Complex (MyD88s/MyD88) (MyD88s:MyD88); possibly inhibited by SOCS1; Notes by CellDesigner; PMID 11960013, 11751856, 11909531, 12538665, 15928677, 14625308)
- Complex (TIR domain/TIRAP/ MyD88/IRAK4/ IRAK1/TOLLIP) (TIR domain:TIRAP:2xMyD88:IRAK4 {active}:IRAK1 {phosphorylated at T209}:TOLLIP) => Complex (TIR domain/TIRAP/ MyD88/IRAK4/ IRAK1/TOLLIP) (TIR domain:TIRAP:2xMyD88:IRAK4 {active}:IRAK1 {phosphorylated at T209, phosphorylated at T387, active}:TOLLIP) (catalysed by Complex (TIR domain/TIRAP/ MyD88/IRAK4/ IRAK1/TOLLIP) (TIR domain:TIRAP:2xMyD88:IRAK4 {active}:IRAK1 {phosphorylated at T209}:TOLLIP); Notes by CellDesigner; PMID 11751856, 14625308)
- Complex (TIR domain/TIRAP/ MyD88/IRAK4/ IRAK1/TOLLIP) (TIR domain:TIRAP:2xMyD88:IRAK4 {active}:IRAK1 {phosphorylated at T209, phosphorylated at T387, active}:TOLLIP) => Complex (IRAK1/IRAK4/ MyD88/TIRAP/ TIR domain) (IRAK1 {phosphorylated at T209, phosphorylated at T387, active}:IRAK4 {active}:2xMyD88:TIRAP:TIR domain) + TOLLIP {phosphorylated} (dissociation; catalysed by Complex (TIR domain/TIRAP/ MyD88/IRAK4/ IRAK1/TOLLIP) (TIR domain:TIRAP:2xMyD88:IRAK4 {active}:IRAK1 {phosphorylated at T209, phosphorylated at T387, active}:TOLLIP); Notes by CellDesigner; PMID 11751856)
- TOLLIP {phosphorylated} => TOLLIP {phosphorylated, ubiquitinated} (Notes by CellDesigner; PMID 11751856)
- TOLLIP {phosphorylated} => (degraded) (several steps; Notes by CellDesigner; PMID 11751856)
- TOLLIP {phosphorylated, ubiquitinated} => (degraded) (Notes by CellDesigner; PMID 11751856)
- 2xTRAF6 + Complex (IRAK1/IRAK4/ MyD88/TIRAP/ TIR domain) (IRAK1 {phosphorylated at T209, phosphorylated at T387, active}:IRAK4 {active}:2xMyD88:TIRAP:TIR domain) + Ubc13 + Uev1A + TIFA => Complex (IRAK1/TRAF6/ TIFA/Uev1A/ Ubc13/IRAK4/ MyD88/TIRAP/ TIR domain) (IRAK1 {phosphorylated at T209, phosphorylated at T387, active}:2xTRAF6:TIFA:Uev1A:Ubc13:IRAK4 {active}:2xMyD88:TIRAP:TIR domain) (association; Notes by CellDesigner; PMID 12566447, 12242293, 11057907)
- Complex (IRAK1/TRAF6/ TIFA/Uev1A/ Ubc13/IRAK4/ MyD88/TIRAP/ TIR domain) (IRAK1 {phosphorylated at T209, phosphorylated at T387, active}:2xTRAF6:TIFA:Uev1A:Ubc13:IRAK4 {active}:2xMyD88:TIRAP:TIR domain) => Complex (TIR domain/TIRAP/ MyD88/IRAK4) (TIR domain:TIRAP:2xMyD88:IRAK4 {active}) + Complex (IRAK1/TRAF6/ TIFA/Ubc13/ Uev1A) (IRAK1 {phosphorylated at T209, phosphorylated at T387}:2xTRAF6:TIFA:Ubc13:Uev1A) (dissociation; possibly catalysed by pellino1, pellino2; possibly inhibited by IRAK2c, IRAK2d; inhibited by IRAK-M; Notes by CellDesigner; PMID 12496252, 12893815, 12150927, 10383454, 15082713, 14625308)
- Complex (IRAK1/TRAF6/ TIFA/Ubc13/ Uev1A) (IRAK1 {phosphorylated at T209, phosphorylated at T387}:2xTRAF6:TIFA:Ubc13:Uev1A) => Complex (IRAK1/TRAF6/ TIFA/Ubc13/ Uev1A) (IRAK1 {phosphorylated at T209, phosphorylated at T387, ubiquitinated}:2xTRAF6 {ubiquitinated}:TIFA:Ubc13:Uev1A) (catalysed by Complex (IRAK1/TRAF6/ TIFA/Ubc13/ Uev1A) (IRAK1 {phosphorylated at T209, phosphorylated at T387}:2xTRAF6:TIFA:Ubc13:Uev1A); Notes by CellDesigner; PMID 11057907)
- Complex (IRAK1/TRAF6/ TIFA/Ubc13/ Uev1A) (IRAK1 {phosphorylated at T209, phosphorylated at T387, ubiquitinated}:2xTRAF6 {ubiquitinated}:TIFA:Ubc13:Uev1A) => Complex (IRAK1/TRAF6/ TIFA/Ubc13/ Uev1A) (IRAK1 {phosphorylated at T209, phosphorylated at T387}:2xTRAF6:TIFA:Ubc13:Uev1A) (catalysed by CYLD; Notes by CellDesigner; PMID 15327770)
- Complex (IRAK1/TRAF6/ TIFA/Ubc13/ Uev1A) (IRAK1 {phosphorylated at T209, phosphorylated at T387, ubiquitinated}:2xTRAF6 {ubiquitinated}:TIFA:Ubc13:Uev1A) + Complex (TAB2 TAB3/TAK1/ TAB1) (TAB2 TAB3:TAK1:TAB1) => Complex (IRAK1/TRAF6/ TIFA/Ubc13/ Uev1A/TAB2 TAB3/ TAK1/TAB1) (IRAK1 {phosphorylated at T209, phosphorylated at T387, ubiquitinated}:2xTRAF6 {ubiquitinated}:TIFA:Ubc13:Uev1A:TAB2 TAB3:TAK1:TAB1) (association; Notes by CellDesigner; PMID 15327770, 12242293)
- ECSIT + Complex (IRAK1/TRAF6/ TIFA/Ubc13/ Uev1A) (IRAK1 {phosphorylated at T209, phosphorylated at T387, ubiquitinated}:2xTRAF6 {ubiquitinated}:TIFA:Ubc13:Uev1A) => Complex (IRAK1/TRAF6/ ECSIT/TIFA/ Ubc13/Uev1A) (IRAK1 {phosphorylated at T209, phosphorylated at T387, ubiquitinated}:2xTRAF6 {ubiquitinated}:ECSIT:TIFA:Ubc13:Uev1A) (association; Notes by CellDesigner; PMID 10465784)
- ASK1 {phosphorylated at T845, active} + Complex (IRAK1/TRAF6/ TIFA/Ubc13/ Uev1A) (IRAK1 {phosphorylated at T209, phosphorylated at T387, ubiquitinated}:2xTRAF6 {ubiquitinated}:TIFA:Ubc13:Uev1A) => Complex (IRAK1/TRAF6/ ASK1/TIFA/ Ubc13/Uev1A) (IRAK1 {phosphorylated at T209, phosphorylated at T387, ubiquitinated}:2xTRAF6 {ubiquitinated}:ASK1 {phosphorylated at T845, active}:TIFA:Ubc13:Uev1A) (association; possibly catalysed by LPS; Notes by CellDesigner; PMID 15864310)
- Complex (IRAK1/TRAF6/ TIFA/Ubc13/ Uev1A) (IRAK1 {phosphorylated at T209, phosphorylated at T387, ubiquitinated}:2xTRAF6 {ubiquitinated}:TIFA:Ubc13:Uev1A) => Complex (IRAK1/TRAF6/ TIFA/Ubc13/ Uev1A) (IRAK1 {phosphorylated at T209, phosphorylated at T387}:2xTRAF6:TIFA:Ubc13:Uev1A) (catalysed by A20; Notes by CellDesigner; PMID 15334086)
- MEKK1 => MEKK1 {active} (catalysed by Complex (Cdc42/GTP) (Cdc42:GTP) {active}, Complex (Rac1/GTP) (Rac1:GTP) {active}, Complex (IRAK1/TRAF6/ TIFA/Ubc13/ Uev1A) (IRAK1 {phosphorylated at T209, phosphorylated at T387, ubiquitinated}:2xTRAF6 {ubiquitinated}:TIFA:Ubc13:Uev1A); Notes by CellDesigner; PMID 10346818)
- MEKK3 + Complex (IRAK1/TRAF6/ TIFA/Ubc13/ Uev1A) (IRAK1 {phosphorylated at T209, phosphorylated at T387, ubiquitinated}:2xTRAF6 {ubiquitinated}:TIFA:Ubc13:Uev1A) => Complex (IRAK1/TRAF6/ MEKK3/TIFA/ Ubc13/Uev1A) (IRAK1 {phosphorylated at T209, phosphorylated at T387, ubiquitinated}:2xTRAF6 {ubiquitinated}:MEKK3 {active}:TIFA:Ubc13:Uev1A) (association; possibly catalysed by IL-1, LPS; Notes by CellDesigner; PMID 14661019)
- Complex (p62/PKC_zeta) (p62:PKC_zeta) + Complex (IRAK1/TRAF6/ TIFA/Ubc13/ Uev1A) (IRAK1 {phosphorylated at T209, phosphorylated at T387, ubiquitinated}:2xTRAF6 {ubiquitinated}:TIFA:Ubc13:Uev1A) + Ajuba => Complex (Ajuba/TRAF6/ p62/IRAK1/ PKC_zeta/TIFA/ Ubc13/Uev1A) (Ajuba:2xTRAF6 {ubiquitinated}:p62:IRAK1 {phosphorylated at T209, phosphorylated at T387, ubiquitinated}:PKC_zeta:TIFA:Ubc13:Uev1A) (association; catalysed by Complex (IL-1RI ligand/IL-1RI/ IL-1RAcP) (IL-1RI ligand:IL-1RI:IL-1RAcP) {active}; Notes by CellDesigner; PMID 10747026, 15870274)
- Complex (IRAK1/TRAF6/ TIFA/Ubc13/ Uev1A/TAB2 TAB3/ TAK1/TAB1) (IRAK1 {phosphorylated at T209, phosphorylated at T387, ubiquitinated}:2xTRAF6 {ubiquitinated}:TIFA:Ubc13:Uev1A:TAB2 TAB3:TAK1:TAB1) => Complex (IRAK1/TRAF6/ TIFA/Ubc13/ Uev1A/TAB2 TAB3/ TAK1/TAB1) (IRAK1 {phosphorylated at T209, phosphorylated at T387, ubiquitinated}:2xTRAF6 {ubiquitinated}:TIFA:Ubc13:Uev1A:TAB2 TAB3 {phosphorylated}:TAK1 {phosphorylated}:TAB1) (uncertain step; Notes by CellDesigner; PMID 12242293)
- Complex (IRAK1/TRAF6/ TIFA/Ubc13/ Uev1A/TAB2 TAB3/ TAK1/TAB1) (IRAK1 {phosphorylated at T209, phosphorylated at T387, ubiquitinated}:2xTRAF6 {ubiquitinated}:TIFA:Ubc13:Uev1A:TAB2 TAB3 {phosphorylated}:TAK1 {phosphorylated}:TAB1) => Complex (Ubc13/Uev1A/ TRAF6/TAB2 TAB3/ TAK1/TAB1) (Ubc13:Uev1A:2xTRAF6 {ubiquitinated}:TAB2 TAB3 {phosphorylated}:TAK1 {phosphorylated}:TAB1) + IRAK1 {phosphorylated at T209, phosphorylated at T387, ubiquitinated} + TIFA (dissociation; Notes by CellDesigner; PMID 12242293)
- Complex (IRAK1/IRAK4/ MyD88/TIR domain) (IRAK1 {phosphorylated at T209, phosphorylated at T387, active}:IRAK4 {active}:2xMyD88:TIR domain) + 2xTRAF6 + TIFA + Ubc13 + Uev1A => Complex (TRAF6/IRAK1/ TIFA/Uev1A/ Ubc13/IRAK4/ MyD88/TIR domain) (2xTRAF6:IRAK1 {phosphorylated at T209, phosphorylated at T387, active}:TIFA:Uev1A:Ubc13:IRAK4 {active}:2xMyD88:TIR domain) (association; Notes by CellDesigner; PMID 12566447, 12242293, 11057907)
- Complex (TRAF6/IRAK1/ TIFA/Uev1A/ Ubc13/IRAK4/ MyD88/TIR domain) (2xTRAF6:IRAK1 {phosphorylated at T209, phosphorylated at T387, active}:TIFA:Uev1A:Ubc13:IRAK4 {active}:2xMyD88:TIR domain) => Complex (TIR domain/MyD88/ IRAK4) (TIR domain:2xMyD88:IRAK4 {active}) + Complex (IRAK1/TRAF6/ TIFA/Ubc13/ Uev1A) (IRAK1 {phosphorylated at T209, phosphorylated at T387}:2xTRAF6:TIFA:Ubc13:Uev1A) (dissociation; possibly catalysed by pellino1, pellino2; inhibited by IRAK-M; possibly inhibited by IRAK2c, IRAK2d; Notes by CellDesigner; PMID 12496252, 12893815, 12150927, 10383454, 15082713, 14625308)
- Complex (TIR domain/MyD88/ IRAK4) (TIR domain:2xMyD88:IRAK4 {active}) + IRAK1 => Complex (IRAK1/IRAK4/ MyD88/TIR domain) (IRAK1:IRAK4 {active}:2xMyD88:TIR domain) (association; Notes by CellDesigner; PMID 9430229, 11960013)
- Complex (IRAK1c/TOLLIP) (IRAK1c:TOLLIP) + 2xTRAF6 + Complex (TIR domain/MyD88/ IRAK4) (TIR domain:2xMyD88:IRAK4 {active}) => Complex (IRAK1c/TRAF6/ IRAK4/MyD88/ TIR domain/TOLLIP) (IRAK1c:2xTRAF6:IRAK4 {active}:2xMyD88:TIR domain:TOLLIP) (association; possibly catalysed by CpG, LPS; Notes by CellDesigner; PMID 16024789)
- Complex (TIR domain/MyD88/ IRAK4) (TIR domain:2xMyD88:IRAK4 {active}) + Complex (TOLLIP/IRAK1) (TOLLIP:IRAK1) => Complex (MyD88/IRAK4/ TOLLIP/IRAK1/ TIR domain) (2xMyD88:IRAK4 {active}:TOLLIP:IRAK1:TIR domain) (association; catalysed by Complex (IL-1RI ligand/IL-1RI/ IL-1RAcP) (IL-1RI ligand:IL-1RI:IL-1RAcP) {active}; Notes by CellDesigner; PMID 10854325, 9371760)
- Complex (IRAK1/IRAK4/ MyD88/TIR domain) (IRAK1:IRAK4 {active}:2xMyD88:TIR domain) => Complex (IRAK1/IRAK4/ MyD88/TIR domain) (IRAK1 {phosphorylated at T209}:IRAK4 {active}:2xMyD88:TIR domain) (inhibited by Complex (MyD88s/MyD88) (MyD88s:MyD88); possibly inhibited by SOCS1; catalysed by Complex (IRAK1/IRAK4/ MyD88/TIR domain) (IRAK1:IRAK4 {active}:2xMyD88:TIR domain); Notes by CellDesigner; PMID 11909531, 12538665, 15928677, 11960013, 14625308)
- Complex (IRAK1/IRAK4/ MyD88/TIR domain) (IRAK1 {phosphorylated at T209}:IRAK4 {active}:2xMyD88:TIR domain) => Complex (IRAK1/IRAK4/ MyD88/TIR domain) (IRAK1 {phosphorylated at T209, phosphorylated at T387, active}:IRAK4 {active}:2xMyD88:TIR domain) (catalysed by Complex (IRAK1/IRAK4/ MyD88/TIR domain) (IRAK1 {phosphorylated at T209}:IRAK4 {active}:2xMyD88:TIR domain); Notes by CellDesigner; PMID 14625308)
- Complex (MyD88/IRAK4/ TOLLIP/IRAK1/ TIR domain) (2xMyD88:IRAK4 {active}:TOLLIP:IRAK1:TIR domain) => Complex (MyD88/IRAK4/ TOLLIP/IRAK1/ TIR domain) (2xMyD88:IRAK4 {active}:TOLLIP:IRAK1 {phosphorylated at T209}:TIR domain) (catalysed by Complex (MyD88/IRAK4/ TOLLIP/IRAK1/ TIR domain) (2xMyD88:IRAK4 {active}:TOLLIP:IRAK1:TIR domain); Notes by CellDesigner; PMID 11960013)
- Complex (MyD88/IRAK4/ TOLLIP/IRAK1/ TIR domain) (2xMyD88:IRAK4 {active}:TOLLIP:IRAK1 {phosphorylated at T209}:TIR domain) => Complex (MyD88/IRAK4/ TOLLIP/IRAK1/ TIR domain) (2xMyD88:IRAK4 {active}:TOLLIP:IRAK1 {phosphorylated at T209, phosphorylated at T387, active}:TIR domain) (catalysed by Complex (MyD88/IRAK4/ TOLLIP/IRAK1/ TIR domain) (2xMyD88:IRAK4 {active}:TOLLIP:IRAK1 {phosphorylated at T209}:TIR domain); Notes by CellDesigner; PMID 14625308)
- Complex (MyD88/IRAK4/ TOLLIP/IRAK1/ TIR domain) (2xMyD88:IRAK4 {active}:TOLLIP:IRAK1 {phosphorylated at T209, phosphorylated at T387, active}:TIR domain) => TOLLIP {phosphorylated} + Complex (IRAK1/IRAK4/ MyD88/TIR domain) (IRAK1 {phosphorylated at T209, phosphorylated at T387, active}:IRAK4 {active}:2xMyD88:TIR domain) (dissociation; catalysed by Complex (MyD88/IRAK4/ TOLLIP/IRAK1/ TIR domain) (2xMyD88:IRAK4 {active}:TOLLIP:IRAK1 {phosphorylated at T209, phosphorylated at T387, active}:TIR domain); Notes by CellDesigner; PMID 11751856)
- IRAK1 {phosphorylated at T209, phosphorylated at T387, ubiquitinated} => (degraded) (Notes by CellDesigner; PMID 12242293)
- Complex (Ubc13/Uev1A/ TRAF6/TAB2 TAB3/ TAK1/TAB1) (Ubc13:Uev1A:2xTRAF6 {ubiquitinated}:TAB2 TAB3 {phosphorylated}:TAK1 {phosphorylated}:TAB1) => Complex (Ubc13/Uev1A/ TRAF6/TAB2 TAB3/ TAK1/TAB1) (Ubc13:Uev1A:2xTRAF6 {ubiquitinated}:TAB2 TAB3 {phosphorylated, ubiquitinated}:TAK1 {phosphorylated}:TAB1) (catalysed by Complex (Ubc13/Uev1A/ TRAF6/TAB2 TAB3/ TAK1/TAB1) (Ubc13:Uev1A:2xTRAF6 {ubiquitinated}:TAB2 TAB3 {phosphorylated}:TAK1 {phosphorylated}:TAB1); Notes by CellDesigner; PMID 14633987, 11460167)
- Complex (Ubc13/Uev1A/ TRAF6/TAB2 TAB3/ TAK1/TAB1) (Ubc13:Uev1A:2xTRAF6 {ubiquitinated}:TAB2 TAB3 {phosphorylated, ubiquitinated}:TAK1 {phosphorylated}:TAB1) => Complex (Ubc13/Uev1A/ TRAF6/TAB2 TAB3/ TAK1/TAB1) (Ubc13:Uev1A:2xTRAF6 {ubiquitinated}:TAB2 TAB3 {phosphorylated, ubiquitinated}:TAK1 {phosphorylated, phosphorylated at T187, active}:TAB1) (catalysed by Complex (Ubc13/Uev1A/ TRAF6/TAB2 TAB3/ TAK1/TAB1) (Ubc13:Uev1A:2xTRAF6 {ubiquitinated}:TAB2 TAB3 {phosphorylated, ubiquitinated}:TAK1 {phosphorylated}:TAB1); possibly catalysed by Complex (TIR domain/TIRAP/ MyD88/IRAK4/ IRAK2) (TIR domain:TIRAP:2xMyD88:IRAK4 {active}:IRAK2), Complex (pellino3/IRAK1) (pellino3:IRAK1); Notes by CellDesigner; PMID 15590691, 12242293, 11544529, 15917247)
- MKK6 => MKK6 {phosphorylated at S207, active} (catalysed by Complex (Ubc13/Uev1A/ TRAF6/TAB2 TAB3/ TAK1/TAB1) (Ubc13:Uev1A:2xTRAF6 {ubiquitinated}:TAB2 TAB3 {phosphorylated, ubiquitinated}:TAK1 {phosphorylated, phosphorylated at T187, active}:TAB1), Complex (IRAK1/TRAF6/ MEKK3/TIFA/ Ubc13/Uev1A) (IRAK1 {phosphorylated at T209, phosphorylated at T387, ubiquitinated}:2xTRAF6 {ubiquitinated}:MEKK3 {active}:TIFA:Ubc13:Uev1A), Complex (IRAK1/TRAF6/ ASK1/TIFA/ Ubc13/Uev1A) (IRAK1 {phosphorylated at T209, phosphorylated at T387, ubiquitinated}:2xTRAF6 {ubiquitinated}:ASK1 {phosphorylated at T845, active}:TIFA:Ubc13:Uev1A); Notes by CellDesigner; PMID 11847341, 11438700, 10347227, 8974401)
- p38alpha MAPK => p38alpha MAPK {phosphorylated at T180, phosphorylated at Y182, active} (catalysed by p38alpha MAPK; possibly catalysed by Complex (Ubc13/Uev1A/ TRAF6/TAB2 TAB3/ TAK1/TAB1) (Ubc13:Uev1A:2xTRAF6 {ubiquitinated}:TAB2 TAB3 {phosphorylated, ubiquitinated}:TAK1 {phosphorylated, phosphorylated at T187, active}:TAB1); Notes by CellDesigner; PMID 11847341, 11129660)
- MKK3 => MKK3 {phosphorylated at S189, phosphorylated at T193, active} (catalysed by Complex (Ubc13/Uev1A/ TRAF6/TAB2 TAB3/ TAK1/TAB1) (Ubc13:Uev1A:2xTRAF6 {ubiquitinated}:TAB2 TAB3 {phosphorylated, ubiquitinated}:TAK1 {phosphorylated, phosphorylated at T187, active}:TAB1), Complex (IRAK1/TRAF6/ MEKK3/TIFA/ Ubc13/Uev1A) (IRAK1 {phosphorylated at T209, phosphorylated at T387, ubiquitinated}:2xTRAF6 {ubiquitinated}:MEKK3 {active}:TIFA:Ubc13:Uev1A), MKK3, Complex (IRAK1/TRAF6/ ASK1/TIFA/ Ubc13/Uev1A) (IRAK1 {phosphorylated at T209, phosphorylated at T387, ubiquitinated}:2xTRAF6 {ubiquitinated}:ASK1 {phosphorylated at T845, active}:TIFA:Ubc13:Uev1A); Notes by CellDesigner; PMID 11438700, 9162092, 8974401)
- MKK4 => MKK4 {phosphorylated at S221, phosphorylated at T225, active} (catalysed by Complex (Ubc13/Uev1A/ TRAF6/TAB2 TAB3/ TAK1/TAB1) (Ubc13:Uev1A:2xTRAF6 {ubiquitinated}:TAB2 TAB3 {phosphorylated, ubiquitinated}:TAK1 {phosphorylated, phosphorylated at T187, active}:TAB1), Complex (IRAK1/TRAF6/ MEKK3/TIFA/ Ubc13/Uev1A) (IRAK1 {phosphorylated at T209, phosphorylated at T387, ubiquitinated}:2xTRAF6 {ubiquitinated}:MEKK3 {active}:TIFA:Ubc13:Uev1A), MEKK1 {active}; Notes by CellDesigner; PMID 9162092)
- MKK7 => MKK7 {phosphorylated, active} (catalysed by Complex (Ubc13/Uev1A/ TRAF6/TAB2 TAB3/ TAK1/TAB1) (Ubc13:Uev1A:2xTRAF6 {ubiquitinated}:TAB2 TAB3 {phosphorylated, ubiquitinated}:TAK1 {phosphorylated, phosphorylated at T187, active}:TAB1), Complex (IRAK1/TRAF6/ MEKK3/TIFA/ Ubc13/Uev1A) (IRAK1 {phosphorylated at T209, phosphorylated at T387, ubiquitinated}:2xTRAF6 {ubiquitinated}:MEKK3 {active}:TIFA:Ubc13:Uev1A), MEKK1 {active}; Notes by CellDesigner; PMID 10347227)
- Complex (Ubc13/Uev1A/ TRAF6/TAB2 TAB3/ TAK1/TAB1) (Ubc13:Uev1A:2xTRAF6 {ubiquitinated}:TAB2 TAB3 {phosphorylated, ubiquitinated}:TAK1 {phosphorylated, phosphorylated at T187, active}:TAB1) => Complex (Ubc13/Uev1A/ TRAF6/TAB2 TAB3/ TAK1/TAB1) (Ubc13:Uev1A:2xTRAF6 {ubiquitinated}:TAB2 TAB3 {phosphorylated, ubiquitinated}:TAK1 {phosphorylated, phosphorylated at T187, active}:TAB1 {phosphorylated at S423, phosphorylated at S431}) (catalysed by p38alpha MAPK {phosphorylated at T180, phosphorylated at Y182, active}; Notes by CellDesigner; PMID 14592977, 15590691)
- Complex (IKK_alpha/IKK_beta/ IKK_gamma) (2xIKK_alpha:2xIKK_beta:4xIKK_gamma) => Complex (IKK_alpha/IKK_beta/ IKK_gamma) (2xIKK_alpha:2xIKK_beta {phosphorylated at S177, phosphorylated at S181}:4xIKK_gamma) {active} (possibly catalysed by Complex (TRAF6/PKR) (2xTRAF6:2xPKR {phosphorylated at T451, phosphorylated at T446, active}), Complex (RIP2/NOD1*) (RIP2:NOD1 {active}) {active}, Complex (RIP2/NOD2*) (RIP2:NOD2 {active}) {active}, Complex (RIP1/TRAF6/ TICAM1*) (RIP1:2xTRAF6:TICAM1); inhibited by RKIP; catalysed by Complex (RIP2/TRIP6/ TRAF2) (RIP2:TRIP6:TRAF2), NIK {phosphorylated, active}, Complex (Ubc13/Uev1A/ TRAF6/TAB2 TAB3/ TAK1/TAB1) (Ubc13:Uev1A:2xTRAF6 {ubiquitinated}:TAB2 TAB3 {phosphorylated, ubiquitinated}:TAK1 {phosphorylated, phosphorylated at T187, active}:TAB1), MEKK1 {active}, Complex (CaM*/CaMKII) (CaM:CaMKII {phosphorylated at T286}) {active}, Complex (Ajuba/TRAF6/ p62/IRAK1/ PKC_zeta/TIFA/ Ubc13/Uev1A) (Ajuba:2xTRAF6 {ubiquitinated}:p62:IRAK1 {phosphorylated at T209, phosphorylated at T387, ubiquitinated}:PKC_zeta {phosphorylated at T560, active}:TIFA:Ubc13:Uev1A); Notes by CellDesigner; PMID 10187861, 11460167, 11129660, 10675530, 11438700, 10848580, 14530355, 15502405, 11585904, 9520401, 11463746, 11087742, 15771576, 15657077, 10195894, 11470799, 10022904)
- Complex (IKK_alpha/IKK_beta/ IKK_gamma) (2xIKK_alpha:2xIKK_beta:4xIKK_gamma) => Complex (IKK_alpha/IKK_beta/ IKK_gamma) (2xIKK_alpha {phosphorylated at T23}:2xIKK_beta:4xIKK_gamma) {active} (catalysed by Akt {phosphorylated at T308, phosphorylated at S473, active}, NIK {phosphorylated, active}, Complex (Ubc13/Uev1A/ TRAF6/TAB2 TAB3/ TAK1/TAB1) (Ubc13:Uev1A:2xTRAF6 {ubiquitinated}:TAB2 TAB3 {phosphorylated, ubiquitinated}:TAK1 {phosphorylated, phosphorylated at T187, active}:TAB1); inhibited by RKIP; Notes by CellDesigner; PMID 10485710, 15502405, 11585904, 9520401, 15800029, 10094049)
- NIK => NIK {phosphorylated, active} (possibly catalysed by TPL2 (p58) {phosphorylated at T290, active}; catalysed by Complex (Ubc13/Uev1A/ TRAF6/TAB2 TAB3/ TAK1/TAB1) (Ubc13:Uev1A:2xTRAF6 {ubiquitinated}:TAB2 TAB3 {phosphorylated, ubiquitinated}:TAK1 {phosphorylated, phosphorylated at T187, active}:TAB1); Notes by CellDesigner; PMID 11438700, 10072079, 10094049)
- Akt {phosphorylated at S473} => Akt {phosphorylated at T308, phosphorylated at S473} (catalysed by PDK1 {phosphorylated at S241, active}; possibly catalysed by Complex (Ubc13/Uev1A/ TRAF6/TAB2 TAB3/ TAK1/TAB1) (Ubc13:Uev1A:2xTRAF6 {ubiquitinated}:TAB2 TAB3 {phosphorylated, ubiquitinated}:TAK1 {phosphorylated, phosphorylated at T187, active}:TAB1); Notes by CellDesigner; PMID 11129660)
- MKK6 {phosphorylated at S207, active} => MKK6 {phosphorylated at S207, active} (transport; Notes by CellDesigner; PMID 9768359)
- p38alpha MAPK => p38alpha MAPK {phosphorylated at T180, phosphorylated at Y182, active} (possibly catalysed by MKK4 {phosphorylated at S221, phosphorylated at T225, active}; catalysed by MKK6 {phosphorylated at S207, active}, MKK3 {phosphorylated at S189, phosphorylated at T193, active}; Notes by CellDesigner; PMID 9768359, 8861944, 8622669, 11847341, 11438700, 15917247, 9162092, 7535770)
- p38beta 2MAPK => p38beta 2MAPK {phosphorylated at T180, phosphorylated at Y182, active} (possibly catalysed by MKK4 {phosphorylated at S221, phosphorylated at T225, active}; catalysed by MKK6 {phosphorylated at S207, active}, MKK3 {phosphorylated at S189, phosphorylated at T193, active}; Notes by CellDesigner; PMID 11438700, 15917247, 9162092, 7535770, 9768359)
- Elk-1 => Elk-1 {phosphorylated at S383, phosphorylated at S389, active} (catalysed by p38alpha MAPK {phosphorylated at T180, phosphorylated at Y182, active}, p38beta 2MAPK {phosphorylated at T180, phosphorylated at Y182, active}, 2xERK1 ERK2 {phosphorylated at T183, phosphorylated at Y185, active}; Notes by CellDesigner; PMID 8622669, 8386592)
- ATF2 => ATF2 {phosphorylated, active} (catalysed by p38alpha MAPK {phosphorylated at T180, phosphorylated at Y182, active}, p38beta 2MAPK {phosphorylated at T180, phosphorylated at Y182, active}, JNK {phosphorylated at T183, phosphorylated at Y185, active}; Notes by CellDesigner; PMID 9207191, 8622669, 12663670, 15731050)
- MAPKAPK2 => MAPKAPK2 {phosphorylated at T334} (catalysed by p38alpha MAPK {phosphorylated at T180, phosphorylated at Y182, active}, p38beta 2MAPK {phosphorylated at T180, phosphorylated at Y182, active}; Notes by CellDesigner; PMID 9207191, 9768359, 12171911)
- p38alpha MAPK {phosphorylated at T180, phosphorylated at Y182, active} => p38alpha MAPK {phosphorylated at T180, phosphorylated at Y182, active} (transport; catalysed by MAPKAPK2 {phosphorylated at T334, phosphorylated at T338, active}; Notes by CellDesigner; PMID 9768359)
- MSK1 => MSK1 {phosphorylated at S360, phosphorylated at T581} (catalysed by p38beta 2MAPK {phosphorylated at T180, phosphorylated at Y182, active}, p38alpha MAPK {phosphorylated at T180, phosphorylated at Y182, active}, 2xERK1 ERK2 {phosphorylated at T183, phosphorylated at Y185, active}; Notes by CellDesigner; PMID 9687510, 15568999, 15496409)